Treg module
AsthmaMap. Organism: Homo sapiens.

Influences (the arrows give direction, not sign):
- IL1A [Treg:extracellular] -> IL1R1 [Treg:membrane]
- IL1R1 [Treg:membrane] -> IRAK1;IRAK2 [Treg:cytosol]
- IL1R1 [Treg:membrane] -> TRAF6 [Treg:cytosol]
- IRAK1;IRAK2 [Treg:cytosol] -> TRAF6 [Treg:cytosol]
- TRAF6 [Treg:cytosol] -> MAP3K14 [Treg:cytosol]
- TRAF6 [Treg:cytosol] -> ECSIT [Treg:cytosol]
- MAP3K14 [Treg:cytosol] -> CHUK;IKBKB [Treg:cytosol]
- CHUK;IKBKB [Treg:cytosol] -> NFKBIA; NFKBIB; NFKBIE [Treg:nucleus]
- CHUK;IKBKB [Treg:cytosol] -> IKBKAP [Treg:cytosol]
- NFKBIA; NFKBIB; NFKBIE [Treg:nucleus] -> NFKB1;NFKB2; REL;RELA; RELB [Treg:nucleus]
- NFKB1;NFKB2; REL;RELA; RELB [Treg:nucleus] -> IL6 [Treg:extracellular]
- IL6 [Treg:extracellular] -> IL6ST;IL6R [Treg:membrane]
- IL6ST;IL6R [Treg:membrane] -> JAK1 [Treg:cytosol]
- IL6ST;IL6R [Treg:membrane] -> PTPN11 [Treg:cytosol]
- IL6ST;IL6R [Treg:membrane] -> STAT3 [Treg:nucleus]
- IL6ST;IL6R [Treg:membrane] -> SHC1 [Treg:cytosol]
- JAK1 [Treg:cytosol] -> PTPN11 [Treg:cytosol]
- JAK1 [Treg:cytosol] -> STAT3 [Treg:nucleus]
- PTPN11 [Treg:cytosol] -> GRB2 [Treg:cytosol]
- PTPN11 [Treg:cytosol] -> JAK1 [Treg:cytosol]
- GRB2 [Treg:cytosol] -> SOS1;SOS2 [Treg:cytosol]
- SOS1;SOS2 [Treg:cytosol] -> HRAS [Treg:cytosol]
- HRAS [Treg:cytosol] -> RAF1 [Treg:cytosol]
- RAF1 [Treg:cytosol] -> MAP2K1; MAP2K2 [Treg:cytosol]
- MAP2K1; MAP2K2 [Treg:cytosol] -> MAPK1; MAPK3 [Treg:cytosol]
- MAP2K1; MAP2K2 [Treg:cytosol] -> MAPK1; MAPK3 [Treg:nucleus]
- MAPK1; MAPK3 [Treg:cytosol] -> ELK1 [Treg:nucleus]
- MAPK1; MAPK3 [Treg:cytosol] -> JUN [Treg:nucleus]
- ELK1 [Treg:nucleus] -> CEBPB [Treg:nucleus]
- ELK1 [Treg:nucleus] -> SRF [Treg:nucleus]
- ELK1 [Treg:nucleus] -> FOS [Treg:nucleus]
- CEBPB [Treg:nucleus] -> IL6 [Treg:extracellular]
- CEBPB [Treg:nucleus] -> FOS [Treg:nucleus]
- CEBPB [Treg:nucleus] -> JUN [Treg:nucleus]
- FOS [Treg:nucleus] -> IL6 [Treg:extracellular]
- FOS [Treg:nucleus] -> STAT3 [Treg:nucleus]
- FOS [Treg:nucleus] -> JUN [Treg:nucleus]
- STAT3 [Treg:nucleus] -> SOCS3 [Treg:cytosol]
- STAT3 [Treg:nucleus] -> FOS [Treg:nucleus]
- SOCS3 [Treg:cytosol] -> JAK1 [Treg:cytosol]
- JUN [Treg:nucleus] -> IL6 [Treg:extracellular]
- JUN [Treg:nucleus] -> STAT3 [Treg:nucleus]
- SRF [Treg:nucleus] -> CEBPB [Treg:nucleus]
- SRF [Treg:nucleus] -> FOS [Treg:nucleus]
- MAPK1; MAPK3 [Treg:nucleus] -> CEBPB [Treg:nucleus]
- SHC1 [Treg:cytosol] -> GRB2 [Treg:cytosol]
- SHC1 [Treg:cytosol] -> PTPN11 [Treg:cytosol]
- SHC1 [Treg:cytosol] -> SOS1;SOS2 [Treg:cytosol]
- IKBKAP [Treg:cytosol] -> MAP3K14 [Treg:cytosol]
- ECSIT [Treg:cytosol] -> MAP3K1 [Treg:cytosol]
- MAP3K1 [Treg:cytosol] -> MAPK1; MAPK3 [Treg:nucleus]
- MAP3K1 [Treg:cytosol] -> CHUK;IKBKB [Treg:cytosol]
- MAP3K1 [Treg:cytosol] -> RAF1 [Treg:cytosol]
- MAP3K1 [Treg:cytosol] -> MAP2K1; MAP2K2 [Treg:cytosol]
- ADAM17 [Treg:membrane] -> IL6ST;IL6R [Treg:membrane]
- ADAM10 [Treg:membrane] -> IL6ST;IL6R [Treg:membrane]
- IL1RAP [Treg:membrane] -> IL1R1 [Treg:membrane]
- JUND [Treg:cytosol] -> IL6 [Treg:extracellular]
- SOCS1 [Treg:cytosol] -> JAK1 [Treg:cytosol]
- PtdIns(3,4,5)P3 [Treg:cytosol] -> SHC1 [Treg:cytosol]
- MIF-mediated glucocorticoid regulation [Treg:cytosol] -> NR3C1 [Treg:nucleus]
- NR3C1 [Treg:nucleus] -> IL6 [Treg:extracellular]
- Glucocorticoid signaling [Treg:cytosol] -> NR3C1 [Treg:nucleus]
- IL-1 signaling [Treg:cytosol] -> NFKB1;NFKB2; REL;RELA; RELB [Treg:cytosol]
- IL-1 signaling [Treg:cytosol] -> JUN [Treg:nucleus]
- IFN gamma signaling [Treg:cytosol] -> CEBPB [Treg:nucleus]
- IL-6 and IL-1 signaling [Treg:cytosol] -> CEBPB [Treg:nucleus]
- IL-6 and IL-1 signaling [Treg:cytosol] -> NFKB1;NFKB2; REL;RELA; RELB [Treg:nucleus]
- TLR5, TLR7, TLR8 and TLR8 singaling [Treg:cytosol] -> NFKB1;NFKB2; REL;RELA; RELB [Treg:nucleus]
- TLR2 and TLR4 signaling [Treg:cytosol] -> NFKB1;NFKB2; REL;RELA; RELB [Treg:nucleus]
- TNF-alpha signaling [Treg:cytosol] -> NFKB1;NFKB2; REL;RELA; RELB [Treg:nucleus]
- CEBPD [Treg:nucleus] -> IL6 [Treg:extracellular]
- CREB1 [Treg:nucleus] -> IL6 [Treg:extracellular]

Genes: IL6, IL1A, ADAM10, IL6ST, IL6R, ADAM17, IL1R1, IL1RAP, NFKB1, NFKB2, REL, RELA, RELB, MAPK1, MAPK3, GRB2, SOS1, SOS2, HRAS, RAF1, JAK1, PTPN11, JUND, MAP2K1, MAP2K2, SHC1, SOCS3, ELP1, MAP3K14, CHUK, IKBKB, IRAK1, IRAK2, TRAF6, MAP3K1, ECSIT, SOCS1, NR3C1, CEBPB, JUN, FOS, CEBPD, CREB1, ELK1, SRF, STAT3, NFKBIA, NFKBIB, NFKBIE